Regulon: XAC1548 regulon
Species: Xanthomonas campestris pv. campestris str. ATCC 33913
Database: RegPrecise 3
Biological process: Multidrug resistance; Multidrug efflux
Regulator family: GntR/Others
Regulator locus tag: XCC1500
Regulog: XAC1548 - Xanthomonadales
Regulator type: Transcription factor
Size: 4 genes in 2 operons
Method: comparative genomics reconstruction; positions are relative to the first gene's start codon

Regulated operons:
Operon XAC0231
  Site: CGGTGTACTACCTTACTACCACACCA at -54 (score 5.3)
  XAC0231 (XCC0210): hypothetical protein
Operon XAC1548-XAC1547-XAC1546
  Site: CGGTGTTATAGTTGAATACAAAACCA at -299 (score 6.3)
  XAC1548 (XCC1500): Transcriptional regulator, GntR family
  XAC1547 (XCC1499): ABC transporter, ATP-binding protein
  XAC1546 (XCC1498): ABC transporter, permease protein
